A compound

Reactions:
* Heme <=> this compound (R00312)

Pathways:
* Porphyrin metabolism (map00860)

Name of this compound: Cytochrome a
KEGG compound C05783

Cross-references:
* PubChem: 8078
